Viridiplantae: enzymatic reactions outside pathways, EC 5.1

Source: PlantCyc

Reactions:
- GDP-α-D-mannose <=> GDP-β-L-galactose (EC 5.1.3.18; RXN-1882)
   enzyme: GDP-D-mannose-3",5"-epimerase [Arabidopsis thaliana], encoded by AT5G28840; evidence: PMID 11752432, 12954627, 16366586. Note: GDP-D-mannose-3",5"-epimerase has been purified from Arabidopsis cell culture. The GDP-D-mannose 3",5"-epimerase isolated from Arabidopsis thaliana is a homodimeric enzyme which catalyzes the reversible epimerization of GDP-D-mannose to GDP-L-galactose, a step preceding the committed step of ascorbate biosynthesis. The gene encoding this protein has been isolated and heterologously expressed in E. coli. The recombinant protein interacts with the bacterial Hsp70 chaperone, DnaK. This result corroborates the earlier observation that the native protein purified from Arabidopsis cell suspensions co-purifies with a 70 kDa chaperone (encoded by gene AT3G09440). It has been suggested that this protein interaction with the chaperone might be a requirement for full activity. In depth study of the reaction catalyzed by the enzyme showed that at least two distinct epimerization products were obtained: GDP-L-galactose and GDP-L-gulose. Using the purified recombinant enzyme the ratio of GDP-D-mannose:GDP-L-galactose:GDP-L-gulose was 1:0.4:0.2 at equilibrium. This ratio became 1:0.4:1.1 when the crude recombinant enzyme was used. The protein has recently been crystallized.
   enzyme: GDP-D-mannose 3'',5''-epimerase [Oryza sativa], encoded by GME; evidence: PMID 16413588. Note: The rice gene GME encodes a polypeptide containing NAD-binding motifs of genes from the epimerase/dehydratase family: GxxGxxG and YxxxK. The gene was expressed in E. coli and demonstrated to encode for a protein with GDP-D-mannose 3",5"-epimerase activity. The purified protein catalyzes the conversion of GDP-D-mannose into two distinct products: GDP-L-gulose and GDP-L-galactose. The equilibrium ratios of GDP-D-mannose, GDP-L-galactose and GDP-L-gulose are approximately 75%, 25% and 5%, respectively. This enzyme is assumed to be involved in ascorbate biosynthesis although genetic evidence remains to be obtained to confirm the assertion. The maximum activity of the enzyme was observed at pH 7.5-8.0 in the absence of NAD+. The optimal pH shifted to 8.0-8.5 when NAD+ was present. Similarly, the optimal temperature shifted from 20ºC to 25ºC in the absence and presence of NAD+, respectively.
   enzyme: GDP-D-mannose-3",5"-epimerase [Oryza sativa], encoded by GME; evidence: PMID 16413588. Note: The rice gene GME encodes a polypeptide containing NAD-binding motifs of genes from the epimerase/dehydratase family: GxxGxxG and YxxxK. The gene was expressed in E. coli and demonstrated to encode for a protein with GDP-D-mannose 3",5"-epimerase activity. The purified protein catalyzes the conversion of GDP-D-mannose into two distinct products: GDP-L-gulose and GDP-L-galactose. The equilibrium ratios of GDP-D-mannose, GDP-L-galactose and GDP-L-gulose are approximately 75%, 25% and 5%, respectively. This enzyme is assumed to be involved in ascorbate biosynthesis although genetic evidence remains to be obtained to confirm the assertion. The maximum activity of the enzyme was observed at pH 7.5-8.0 in the absence of NAD+. The optimal pH shifted to 8.0-8.5 when NAD+ was present. Similarly, the optimal temperature shifted from 20ºC to 25ºC in the absence and presence of NAD+, respectively.
- D-erythro-7,8-dihydroneopterin <=> 7,8-dihydromonapterin (EC 5.1.99.8; RXN-10856)
   enzyme: 7,8-dihydroneopterin epimerase [Arabidopsis thaliana], encoded by AT3G11750; evidence: PMID 15165863, 15107504. Note: The dihydroneopterin aldolase (DHNA) gene from Arabidopsis thaliana was located in the genome based on sequence similarity to a bacterial DHNA. The FOLB1 gene was expressed in E. coli. The enzyme was purified to homogeneity and crystallized to characterize its three-dimensional structure. The structural features revealed differences in both the reaction mechanism and overall fold of the enzyme indicating that the DHNA of Arabidopsis represents a new class of aldolases. The enzyme forms a D(4)-symmetric homooctamer and is related to substructures of dihydroneopterin triphosphate epimerase which sheds light on the cleavage and epimerization activities of this enzyme. In vitro experiments reveal that this protein, and the related FOLB2 protein (At5g62980), can both act as aldolases and epimerases using both DHN and DHM as substrates. The biological significance of DHM is less well-known, however, monapterin, the oxadized form of DHM has been detected in various plant tissues (see ).
